Pathway: 3',5'-cyclic GMP degradation
Organism: Canis lupus familiaris (Dog) (Canis familiaris)

Class: Purine metabolism

Sub-pathway: GMP from 3',5'-cyclic GMP
Step 1 of 1: cGMP-specific 3',5'-cyclic phosphodiesterase, gene PDE5A, UniProt O77746, EC 3.1.4.35
  3',5'-cyclic GMP + H2O => GMP + H(+) [RHEA:16957]
  Cofactors: Zn(2+), Mg(2+)
  Regulation: Inhibited by zaprinast.
  Location: Cytoplasm. Cytoplasm, cytosol
  Function: Plays a role in signal transduction by regulating the intracellular concentration of cyclic nucleotides. This phosphodiesterase catalyzes the specific hydrolysis of cGMP to 5'-GMP. Specifically regulates nitric-oxide-generated cGMP.
